Curated chemical-gene interactions, Comparative Toxicogenomics Database
Organism: organism not stated

The compound results in increased expression of:
- GDF15 (PMID 24440808)

Interactions in context:
- the compound binds to and affects the activity of AHR protein (PMID 21948866)

Compound: indole-3-carbinol (MeSH C016517)
